Reaction: Benzyloxycarbonyl-Phe + Leu-p-nitroanilide = Benzyloxycarbonyl-Phe-Leu-p-nitroanilide + H2O
Not balanced or not checked.
Compounds:
- Benzyloxycarbonyl-Phe (MNXM162525; sabiorkM:29323)
- Leu-p-nitroanilide (MNXM168217; sabiorkM:29253)
- Benzyloxycarbonyl-Phe-Leu-p-nitroanilide (MNXM164586; sabiorkM:29252)
- H2O (WATER; mnx:WATER), H2O, charge 0, SMILES [H]O[H]

The same reaction in each source database:
- SABIO-RK: H2O + Benzyloxycarbonyl-Phe-Leu-p-nitroanilide = Leu-p-nitroanilide + Benzyloxycarbonyl-Phe

Names: subtilisin
EC numbers: 3.4.21.62 (subtilisin)
Source identifiers: SABIO-RK 13728
MetaNetX MNXR132279
